HVEPs-induced ICD transiently alters the immunosuppressive TME in PC
High-voltage electrical pulses for pancreatic cancer treatment in the era of precision medicine. Wenyuan Ma, et al. Int J Surg. 2026 Jan;112(1). PMC12825712, F3

HVEPs-induced ICD transiently alters the immunosuppressive TME in PC. PC is known as a “cold tumor” due to its immunosuppressive microenvironment. After undergoing HVEP ablation, cells in the marginal zone experience regulated cell death, while cells in the center of the ablation zone undergo IRE, which induces ICD. The death of cells results in the release of DAMPs. On the one hand, DAMP induces imDC to migrate to the TdLN, mature, undergo MHC presentation, bind to T cells, and promote their differentiation. CD8+ T cells differentiate into CTLs, which release IFN-γ and granzyme B to attack tumor cells. HVEP also promotes stromal regulation through pathways such as enhancing vascular permeability, softening the stroma, and mitigating hypoxia. After the phenomenon that occurs in b, the immunosuppressive microenvironment of PC is alleviated, and it transiently becomes a “hot tumor.” Abbreviations: APC: antigen-presenting cell; ATP, adenosine triphosphate; CAFs, cancer-associated fibroblasts; CD, cluster of differentiation; CRT, calreticulin; CTLs, cytotoxic T lymphocytes; DAMP, damage-associated molecular pattern; DC, dendritic cell; HMGB1, high-mobility group protein 1; ICD, immunogenic cell death; IFN-γ, interferon-γ; IL, interleukin; IRE, irreversible electroporation; MDSC, myeloid-derived suppressor cell; MHC, major histocompatibility complex; MVD, micro vessel density; NK cell, natural killer cell; RE, reversible electroporation; TAA, tumor-associated antigen; TCR, T cell receptor; TLR, toll-like receptor; TME, tumor microenvironment; TNF-α, tumor necrosis factor-α. Created with MedPeer (medpeer.Cn). (Fig. 3 belongs to the from cold tumors to hot tumors: immune effects induced by HVEP section.)

Automatic matches of the figure's words to Homo sapiens gene names (unchecked): HMGB1, MVD, CD4, TH
